Relations of Homo sapiens SOST in Comparative Toxicogenomics Database, through Pathway Commons
Gene-to-gene relations here were derived automatically, often by joining two papers through a shared chemical. They need not mean that one gene acts on the other.

SOST has its expression controlled by BMP2; BMP4; BMP6; NOG [PMID 27188386].
SOST is affected by 2-(2-amino-3-methoxyphenyl)chromen-4-one [PMID 22019892]; Aflatoxin B2 alpha [PMID 30157460]; all-trans-retinoic acid [PMID 15268896]; benzo[a]pyrene [PMID 27901495, 30157460]; benzo[e]pyrene [PMID 30157460]; bilirubin IXalpha [PMID 20196124]; bis(2-ethylhexyl) phthalate [PMID 31163220]; butanal [PMID 26079696]; cadmium dichloride [PMID 22019892]; calcitriol [PMID 15268896]; carbamazepine [PMID 25979313]; dexamethasone [PMID 15268896]; dorsomorphin [PMID 27188386]; fonofos [PMID 22847954]; mercury dibromide [PMID 26272509, 27188386]; methapyrilene [PMID 30157460]; p-chloromercuribenzoic acid [PMID 27188386]; panobinostat [PMID 27188386]; parathion [PMID 22847954]; phenylmercury acetate [PMID 27188386]; sodium arsenite [PMID 28595984, 34032870]; terbufos [PMID 22847954]; triclosan [PMID 30510588]; valproic acid [PMID 23179753, 27188386].